Pathway figure: Therapeutic Targeting of NFKB in Acute Lung Injury: A Double-Edged Sword
Paper: Therapeutic Targeting of NF-κB in Acute Lung Injury: A Double-Edged Sword. Michelle Warren Millar, et al. Cells. 2022 Oct;11(20):3317. PMC9601210, F7
Candidate Homo sapiens genes, from OCR of the figure and alias matching: SYK, RELA, ICAM1

Caption: Thrombin-activated NF-κB pathway in endothelial cells. Thrombin activates its receptor, the G-protein-coupled receptor (GPCR) protease-activated receptor (PAR-1), by cleaving the extracellular domain to stimulate signaling. The Gβγ subunit activates phosphatidylinositol-3 kinase (PI3K)/Akt, which phosphorylates the IKK complex to activate canonical NF-κB signaling and induce RelA/p65 homodimer translocation to the nucleus. Gαq phosphorylates protein kinase C delta (PKCδ), which activates NF-κB by dual mechanisms. It induces IKK complex phosphorylation to release RelA/p65 for its translocation and DNA binding in the nucleus. It also engages p38 and c-Src/spleen tyrosine kinase (Syk) to phosphorylate RelA/p65 and enhance its transcriptional activity. Whereas p38 causes serine phosphorylation (red), c-Src and Syk cause tyrosine phosphorylation (purple).
